EC 4.2.3.46: alpha-farnesene synthase

Other names: (E,E)-alpha-farnesene synthase; AFS1
Class: Lyases (EC 4.-.-.-) > Carbon-oxygen lyases (EC 4.2.-.-) > Acting on phosphates (EC 4.2.3.-)
Reaction catalysed:
- (2E,6E)-farnesyl diphosphate = (3E,6E)-alpha-farnesene + diphosphate
Rhea reactions: (2E,6E)-farnesyl diphosphate = (3E,6E)-alpha-farnesene + diphosphate (RHEA:27421)
Cofactors recorded on its proteins: Mg(2+) (8), Mn(2+) (5), K(+) (2)
Pathways recorded on its proteins:
- Secondary metabolite biosynthesis; terpenoid biosynthesis (3)
- Terpene metabolism; oleoresin biosynthesis (2)
- Sesquiterpene biosynthesis (1)

Swiss-Prot proteins (13 in 10 organisms):
- Arabidopsis thaliana (Mouse-ear cress): TPS02 (P0CJ43), TPS03 (A4FVP2)
- Cucumis melo (Muskmelon): B2KSJ6
- Dictyostelium discoideum (Social amoeba): TPS1 (Q55E23), TPS5 (Q54TW4)
- Dictyostelium purpureum (Slime mold): TPS11 (A0A385AJN0), TPS6 (F0ZDD0)
- Malus domestica (Apple) (Pyrus malus): AFS1 (Q84LB2)
- Melampsora larici-populina (strain 98AG31 / pathotype 3-4-7) (Poplar leaf rust fungus): ILTPS1 (A0A858E4Y8)
- Melampsora lini (Rust fungus) (Xyloma lini): ILTPS2 (A0A858EAD5)
- Picea engelmannii x Picea glauca (Hybrid white spruce): TPS-Far/Oci (F2XF99)
- Pinus taeda (Loblolly pine): PT5 (Q84KL5)
- Ricinus communis (Castor bean): TPS7 (B9RXW0)
